Plicamycin (USAN/INN)
KEGG drug D00468
Also called: Mithracin (TN)

Properties
Formula: C52H76O24
Exact mass: 1084.4727
Mol weight: 1085.14
Source: Streptomyces plicatus

Efficacy
Antineoplastic

Targets
DNA

Interactions
Biosynthesis
map01057  Biosynthesis of type II polyketide products

Classification
Anatomical Therapeutic Chemical (ATC) classification > L ANTINEOPLASTIC AND IMMUNOMODULATING AGENTS > L01 ANTINEOPLASTIC AGENTS > L01D CYTOTOXIC ANTIBIOTICS AND RELATED SUBSTANCES > L01DC Other cytotoxic antibiotics > L01DC02 Plicamycin

Comment
Same as: C12389
ATC code: L01DC02

Cross-references
CAS: 18378-89-7
PubChem: 7847534
PDB-CCD: QWP[PDBj]
LigandBox: D00468
NIKKAJI: J13.354J J273.874K
